Ortholog: nuclear distribution protein NudE-like 1
KEGG ortholog K16739
Symbol: NDEL1

## Functional classification
  KEGG Orthology (KO) > Brite Hierarchies > Protein families: genetic information processing > Chromosome and associated proteins
  Chromosome and associated proteins > Eukaryotic type > Centrosome formation proteins > Nde1-Su48 complex

## Genes in model organisms
  Homo sapiens (human): NDEL1
  Mus musculus (house mouse): Ndel1
  Rattus norvegicus (rat): Ndel1
  Danio rerio (zebrafish): ndel1b, ndel1a

## References
  Vergnolle MA and Taylor SS. Cenp-F links kinetochores to Ndel1/Nde1/Lis1/dynein microtubule motor complexes. Curr Biol 17:1173-9 (2007) doi:10.1016/j.cub.2007.05.077
